3-oxocholest-4-en-26-oyl-CoA dehydrogenase alpha subunit
KEGG ortholog K22818
Symbol: fadE26
EC: 1.3.99.-

[Reactions catalysed]
* (25S)-3-Oxocholest-4-en-26-oyl-CoA + Acceptor <=> 3-Oxocholest-4,24-dien-26-oyl-CoA + Reduced acceptor (R13463)

[Pathways]
* Steroid degradation (map00984)
* Microbial metabolism in diverse environments (map01120)

[Genes in model organisms]
* Mycobacterium tuberculosis H37Rv: fadE26
